MNXR137926: cytochrome-bd reductase (menaquinol: 2 protons)

Reaction: 2 PMF [side 1] + menaquinol-8 [side 1] + cytochrome-bd-ox [side 1] = 2 PMF [side 2] + menaquinone-8 [side 1] + cytochrome-bd-red [side 1]
Not balanced or not checked. Transport between compartments.

The same reaction in each source database:
- ModelSEED rxn14420 (cytochrome-bd reductase (menaquinol: 2 protons)): Menaquinol 8 [inside] + cytochrome-bd-ox [inside] = 2 H+ [outside] + Menaquinone 8 [inside] + cytochrome-bd-red [inside]
